Text mining of the figure suggests these Homo sapiens genes: IGF1, APCS, CD80

Caption: A comprehensive model for the modulation of interactions and secretion within TME by metformin. Metformin inhibits the IGF-1 pathway in cancer cells, leading to the suppression of anti-apoptosis signaling. Furthermore, inhibition of NF-kB in cancer cells facilitates apoptosis and reduces the expression of immune checkpoints such as PD-L1. A reduction in the release of TGF-β following administration of metformin may potentiate apoptosis in cancer cells. Metformin scavenges released NO and ROS by MDSCs to improve antigen presentation by APCs. Metformin suppresses positive cross-talk between immunosuppressive cells to reduce the release of PD-L1, IL-10, and TGF-β. This is associated with increased cytotoxicity of CTLs, which leads to an augment in the release of antitumor lytic enzymes (perforin and Granzyme B) and cytokines
Paper: Targeting of the tumor immune microenvironment by metformin. Zihong Wu, et al. J Cell Commun Signal. 2022 Sep;16(3):333-348. PMC9411277, F4
Pathway figure: Targeting of the tumor immune microenvironment by metformin
